Haecon_GEMv05: Fatty acid biosynthesis (even-chain)
Organism: Haemonchus contortus
30 reactions and 3 genes.

1. Acyl-[acyl-carrier-protein]:malonyl-[acyl-carrier-protein] C-acyltransferase (decarboxylating) (MAR02152), EC 2.3.1.85, 2.3.1.179
   acetyl-[ACP] + H+ + malonyl-[ACP] → [ACP] + acetoacetyl-[ACP] + CO2  (cytosol)
   Genes: V3C99_004091 or V3C99_017408
   Evidence: PMID 11750882, 4452359, 6137188, 7567999, 7834997, 8962082

2. (3R)-3-hydroxybutanoyl-[acyl-carrier protein]:NADP+ oxidoreductase (MAR02153), EC 2.3.1.85, 2.3.1.86, 1.1.1.100
   acetoacetyl-[ACP] + H+ + NADPH → (R)-3-hydroxybutanoyl-[ACP] + NADP+  (cytosol)
   Genes: V3C99_017408
   Evidence: PMID 11750882, 4452359, 6137188, 7567999, 7834997, 8962082

3. (3R)-3-hydroxybutanoyl-[acyl-carrier-protein] hydro-lyase (MAR02154), EC 2.3.1.85, 4.2.1.59
   (R)-3-hydroxybutanoyl-[ACP] → but-2-enoyl-[ACP] + H2O  (cytosol)
   Genes: V3C99_017408
   Evidence: PMID 6137188, 8962082

4. butyryl-[acp]:NADP+ trans-2-oxidoreductase (MAR02155), EC 2.1.3.85, 1.3.1.39
   but-2-enoyl-[ACP] + H+ + NADPH → butyryl-[ACP] + NADP+  (cytosol)
   Genes: V3C99_017408

5. butyryl-[acyl-carrier protein]:malonyl-[acyl-carrier-protein] C-acyltransferase (decarboxylating) (MAR02156), EC 2.3.1.85, 2.3.1.41, 2.3.1.179
   butyryl-[ACP] + H+ + malonyl-[ACP] → [ACP] + 3-oxohexanoyl-[ACP] + CO2  (cytosol)
   Genes: V3C99_004091 or V3C99_017408
   Evidence: PMID 11750882, 4452359, 6137188, 7567999, 7834997, 8962082

6. (3R)-3-hydroxyhexanoyl-[acyl-carrier-protein]:NADP+ oxidoreductase (MAR02157), EC 2.3.1.85, 2.3.1.86, 1.1.1.100
   3-oxohexanoyl-[ACP] + H+ + NADPH → D-3-hydroxyhexanoyl-[ACP] + NADP+  (cytosol)
   Genes: V3C99_017408
   Evidence: PMID 11750882, 4452359, 6137188, 7567999, 7834997, 8962082

7. (3R)-3-hydroxybutanoyl-[acyl-carrier-protein] hydro-lyase (MAR02158), EC 2.3.1.85, 4.2.1.59
   D-3-hydroxyhexanoyl-[ACP] → (2E)-hexenoyl-[ACP] + H2O  (cytosol)
   Genes: V3C99_017408
   Evidence: PMID 7567999

8. hexanoyl-[acp]:NADP+ trans-2-oxidoreductase (MAR02159), EC 2.3.1.85, 1.3.1.39
   (2E)-hexenoyl-[ACP] + H+ + NADPH → hexanoyl-[ACP] + NADP+  (cytosol)
   Genes: V3C99_017408
   Evidence: PMID 7567999

9. hexanoyl-[acyl-carrier protein]:malonyl-[acyl-carrier-protein] C-acyltransferase (decarboxylating) (MAR02160), EC 2.3.1.85, 2.3.1.41, 2.3.1.179
   H+ + hexanoyl-[ACP] + malonyl-[ACP] → [ACP] + 3-oxooctanoyl-[ACP] + CO2  (cytosol)
   Genes: V3C99_004091 or V3C99_017408
   Evidence: PMID 11750882, 4452359, 6137188, 7567999, 7834997, 8962082

10. (3R)-3-hydroxyoctanoyl-[acyl-carrier-protein]:NADP+ oxidoreductase (MAR02161), EC 2.3.1.85, 2.3.1.86, 1.1.1.100
   3-oxooctanoyl-[ACP] + H+ + NADPH → (R)-3-hydroxyoctanoyl-[ACP] + NADP+  (cytosol)
   Genes: V3C99_017408
   Evidence: PMID 11750882, 4452359, 6137188, 7567999, 7834997, 8962082

11. (3R)-3-hydroxyoctanoyl-[acyl-carrier-protein] hydro-lyase (MAR02162), EC 2.3.1.85, 4.2.1.59
   (R)-3-hydroxyoctanoyl-[ACP] → (2E)-octenoyl-[ACP] + H2O  (cytosol)
   Genes: V3C99_017408
   Evidence: PMID 7567999

12. octanoyl-[acp]:NADP+ trans-2-oxidoreductase (MAR02163), EC 2.3.1.85, 1.3.1.39
   (2E)-octenoyl-[ACP] + H+ + NADPH → NADP+ + octanoyl-[ACP]  (cytosol)
   Genes: V3C99_017408
   Evidence: PMID 7567999

13. Octanoyl-[acyl-carrier protein]:malonyl-[acyl-carrier-protein] C-acyltransferase (decarboxylating) (MAR02164), EC 2.3.1.85, 2.3.1.41, 2.3.1.179
   H+ + malonyl-[ACP] + octanoyl-[ACP] → [ACP] + 3-oxodecanoyl-[ACP] + CO2  (cytosol)
   Genes: V3C99_004091 or V3C99_017408
   Evidence: PMID 11750882, 4452359, 6137188, 7567999, 7834997, 8962082

14. (3R)-3-hydroxydecanoyl-[acyl-carrier-protein]:NADP+ oxidoreductase (MAR02165), EC 2.3.1.85, 2.3.1.86, 1.1.1.100
   3-oxodecanoyl-[ACP] + H+ + NADPH → (R)-3-hydroxydecanoyl-[ACP] + NADP+  (cytosol)
   Genes: V3C99_017408
   Evidence: PMID 11750882, 4452359, 6137188, 7567999, 7834997, 8962082

15. (3R)-3-hydroxydecanoyl-[acyl-carrier-protein] hydro-lyase (MAR02166), EC 2.3.1.85, 4.2.1.59
   (R)-3-hydroxydecanoyl-[ACP] → (2E)-decenoyl-[ACP] + H2O  (cytosol)
   Genes: V3C99_017408
   Evidence: PMID 7567999

16. decanoyl-[acp]:NADP+ trans-2-oxidoreductase (MAR02167), EC 2.3.1.85, 1.3.1.39
   (2E)-decenoyl-[ACP] + H+ + NADPH → decanoyl-[ACP] + NADP+  (cytosol)
   Genes: V3C99_017408
   Evidence: PMID 7567999

17. Decanoyl-[acyl-carrier protein]:malonyl-[acyl-carrier-protein] C-acyltransferase (decarboxylating) (MAR02168), EC 2.3.1.85, 2.3.1.41, 2.3.1.179
   decanoyl-[ACP] + H+ + malonyl-[ACP] → [ACP] + 3-oxododecanoyl-[ACP] + CO2  (cytosol)
   Genes: V3C99_004091 or V3C99_017408
   Evidence: PMID 11750882, 4452359, 6137188, 7567999, 7834997, 8962082

18. (3R)-3-hydroxydodecanoyl-[acyl-carrier-protein]:NADP+ oxidoreductase (MAR02169), EC 2.3.1.85, 2.3.1.86, 1.1.1.100
   3-oxododecanoyl-[ACP] + H+ + NADPH → D-3-hydroxydodecanoyl-[ACP] + NADP+  (cytosol)
   Genes: V3C99_017408
   Evidence: PMID 11750882, 4452359, 6137188, 7567999, 7834997, 8962082

19. (3R)-3-hydroxydodecanoyl-[acyl-carrier-protein] hydro-lyase (MAR02170), EC 2.3.1.85, 4.2.1.59
   D-3-hydroxydodecanoyl-[ACP] → (2E)-dodecenoyl-[ACP] + H2O  (cytosol)
   Genes: V3C99_017408
   Evidence: PMID 7567999

20. dodecanoyl-[acp]:NADP+ trans-2-oxidoreductase (MAR02171), EC 2.3.1.85, 1.3.1.39
   (2E)-dodecenoyl-[ACP] + H+ + NADPH → dodecanoyl-[ACP] + NADP+  (cytosol)
   Genes: V3C99_017408
   Evidence: PMID 7567999

21. dodecanoyl-[acyl-carrier-protein]:malonyl-[acyl-carrier-protein] C-acyltransferase (decarboxylating) (MAR02173), EC 2.3.1.85, 2.3.1.41, 2.3.1.179
   dodecanoyl-[ACP] + H+ + malonyl-[ACP] → [ACP] + 3-oxotetradecanoyl-[ACP] + CO2  (cytosol)
   Genes: V3C99_004091 or V3C99_017408
   Evidence: PMID 11750882, 4452359, 6137188, 7567999, 7834997, 8962082

22. (3R)-3-hydroxytetradecanoyl-[acyl-carrier-protein]:NADP+ oxidoreductase (MAR02174), EC 2.3.1.85, 2.3.1.86, 1.1.1.100
   3-oxotetradecanoyl-[ACP] + H+ + NADPH ⇌ HMA + NADP+  (cytosol)
   Genes: V3C99_017408
   Evidence: PMID 11750882, 4452359, 6137188, 7567999, 7834997, 8962082

23. (3R)-3-hydroxytetradecanoyl-[acyl-carrier-protein] hydro-lyase (MAR02175), EC 2.3.1.85, 4.2.1.59
   HMA → (2E)-tetradecenoyl-[ACP] + H2O  (cytosol)
   Genes: V3C99_017408
   Evidence: PMID 7567999

24. tetradecanoyl-[acp]:NADP+ trans-2-oxidoreductase (MAR02176), EC 2.3.1.85, 1.3.1.39
   (2E)-tetradecenoyl-[ACP] + H+ + NADPH → NADP+ + tetradecanoyl-[ACP]  (cytosol)
   Genes: V3C99_017408
   Evidence: PMID 7567999

25. Tetradecanoyl-[acyl-carrier protein]:malonyl-[acyl-carrier-protein] C-acyltransferase (decarboxylating) (MAR02178), EC 2.3.1.85, 2.3.1.41, 2.3.1.179
   H+ + malonyl-[ACP] + tetradecanoyl-[ACP] → [ACP] + 3-oxohexadecanoyl-[ACP] + CO2  (cytosol)
   Genes: V3C99_004091 or V3C99_017408
   Evidence: PMID 11750882, 4452359, 6137188, 7567999, 7834997, 8962082

26. (3R)-3-hydroxypalmitoyl-[acyl-carrier-protein]:NADP+ oxidoreductase (MAR02179), EC 2.3.1.85, 2.3.1.86, 1.1.1.100
   3-oxohexadecanoyl-[ACP] + H+ + NADPH → (R)-3-hydroxypalmitoyl-[ACP] + NADP+  (cytosol)
   Genes: V3C99_017408
   Evidence: PMID 11750882, 4452359, 6137188, 7567999, 7834997, 8962082

27. (3R)-3-hydroxypalmitoyl-[acyl-carrier-protein] hydro-lyase (MAR02180), EC 2.3.1.85, 4.2.1.59
   (R)-3-hydroxypalmitoyl-[ACP] → (2E)-hexadecenoyl-[ACP] + H2O  (cytosol)
   Genes: V3C99_017408
   Evidence: PMID 7567999

28. hexadecanoyl-[acp]:NADP+ trans-2-oxidoreductase (MAR02181), EC 2.3.1.85, 1.3.1.39
   (2E)-hexadecenoyl-[ACP] + H+ + NADPH → hexadecanoyl-[ACP] + NADP+  (cytosol)
   Genes: V3C99_017408
   Evidence: PMID 7567999

29. acetyl-CoA:carbon-dioxide ligase (ADP-forming) (MAR04295), EC 6.4.1.2
   acetyl-CoA + carboxybiotin-carboxyl-carrier → malonyl-CoA + apoC-lys_btn  (mitochondria)
   Genes: V3C99_018295
   Evidence: PMID 10677481, 16721829, 17126822, 235695, 24055, 6116153, 6116159, 6116163, 6138355, 7732023, 9099716

30. MAR20112, EC 6.4.1.2
   ATP + HCO3- + apoC-lys_btn → ADP + carboxybiotin-carboxyl-carrier + H+ + Pi  (mitochondria)
   Genes: V3C99_018295
   Evidence: PMID 10677481, 16721829, 17126822, 235695, 24055, 6116153, 6116159, 6116163, 6138355, 7732023, 9099716

Genes: V3C99_004091, V3C99_017408, V3C99_018295